Relations of Homo sapiens GALNS in Recon X, through Pathway Commons
These relations were computed from reaction records, so a cited paper may support only one of the underlying steps.

GALNS catalyses a step that follows the step catalysed by ARSA [PMID 39554, 1755850, 1794986, 1953646, 2111707, 2562955 and 7 more]; GUSB [PMID 39554, 1755850, 1794986, 1953646, 2111707, 3143362 and 9 more]; HEXA [PMID 39554, 1755850, 1794986, 1953646, 2111707, 3143362 and 10 more]; HEXB [PMID 39554, 1755850, 1794986, 1953646, 2111707, 3143362 and 10 more]; SGSH [PMID 39554, 1755850, 1794986, 1953646, 2111707, 3143362 and 9 more]; STS [PMID 39554, 1606923, 1755850, 1794986, 1953646, 2111707 and 10 more].
GALNS catalyses a step that precedes the step catalysed by CTSA [PMID 39554, 1755850, 1794986, 1953646, 2111707, 3143362 and 6 more]; GALC [PMID 39554, 1755850, 1794986, 1953646, 2111707, 3143362 and 7 more]; GBA1 [PMID 39554, 1755850, 1794986, 1953646, 2111707, 3143362 and 8 more]; GLB1 [PMID 39554, 1755850, 1794986, 1953646, 2111707, 3143362 and 6 more]; HEXA [PMID 39554, 1755850, 1794986, 1953646, 2111707, 3143362 and 10 more]; HEXB [PMID 39554, 1755850, 1794986, 1953646, 2111707, 3143362 and 10 more]; SLC17A5 [PMID 39554, 1755850, 1794986, 1953646, 2111707, 2768261 and 8 more]; STS [PMID 39554, 1606923, 1755850, 1794986, 1953646, 2111707 and 10 more].
GALNS controls consumption of lactose [PMID 39554, 1755850, 1794986, 1953646, 2111707, 3143362 and 6 more]; sulfate [PMID 39554, 1755850, 1794986, 1953646, 2111707, 3143362 and 6 more].
GALNS controls production of D-galactopyranose [PMID 39554, 1755850, 1794986, 1953646, 2111707, 3143362 and 6 more]; D-glucopyranose [PMID 39554, 1755850, 1794986, 1953646, 2111707, 3143362 and 6 more]; D-glucosyl-N-acylsphingosine [PMID 39554, 1755850, 1794986, 1953646, 2111707, 3143362 and 6 more]; N-acetylneuraminate [PMID 39554, 1755850, 1794986, 1953646, 2111707, 3143362 and 6 more]; sulfate [PMID 39554, 1755850, 1794986, 1953646, 2111707, 3143362 and 7 more].
GALNS is in a complex with GLB1 [PMID 8910459]; NEU1 [PMID 8910459].